S-adenosyl-L-methionine biosynthesis in Christiangramia forsetii (strain DSM 17595 / CGMCC 1.15422 / KT0803) (Gramella forsetii)

Class: Amino-acid biosynthesis

Sub-pathway: S-adenosyl-L-methionine from L-methionine
Step 1 of 1: S-adenosylmethionine synthase, gene metK (GFO_0314), UniProt A0LY55, EC 2.5.1.6
  L-methionine + ATP + H2O = S-adenosyl-L-methionine + phosphate + diphosphate [RHEA:21080]
  Cofactors: Mg(2+), K(+)
  Location: Cytoplasm
  Function: Catalyzes the formation of S-adenosylmethionine (AdoMet) from methionine and ATP. The overall synthetic reaction is composed of two sequential steps, AdoMet formation and the subsequent tripolyphosphate hydrolysis which occurs prior to release of AdoMet from the enzyme.
  Evidence for the pathway: by sequence model
